Complex: Ndc80 complex
Organism: Homo sapiens
Complex Portal accession: CPX-550
Also called: HEC1-NUF2-SPC24-SPC25 complex; Nuf2-Ndc80 complex
Assembly: Heterotetramer

Crucial for the stable kinetochore-microtubule attachments that are needed to sustain the centromere tensions involved in achieving proper chromosome alignment in eukaryotic cells, with a role in chromosome alignment and microtubule-dependent control of MAD1/MAD2 and dynein complexes at kinetochores. The Ndc80 complex localizes to kinetochores and acts as direct or indirect kinetochore receptor for Mps1, Mad1, Mad2, Zw10 and Rod. The effects of Ndc80 depletion on the spindle checkpoint range from complete inactivation to sustained activation followed by cell death. This range of effects may be explained by penetrance of depletion phenotype. Ndc80 complex is rod-like with a globular head at each end. Ndc80 and Nuf2 form one head and part of rod and Spc24 and Spc25 form rest of rod and other head. KNL1 (CPX-5644), MIS12 (CPX-5643) and NCD80 form the KMN protein network.

Properties: MW=177 kDa. Stokes radius=90 A (derived from calibration curve of SEC elution volume for recombinant Ndc80). Sedimentation coefficient is approx. 4.8 S. The complex can be modeled as a prolate ellipsoid of revolution with the axial ration a/b=21.

Gene Ontology: Ndc80 complex (GO:0031262); kinetochore (GO:0000776); attachment of spindle microtubules to kinetochore (GO:0008608); mitotic spindle assembly checkpoint signaling (GO:0007094); chromosome segregation (GO:0007059)

Components:
NDC80 (Kinetochore protein NDC80 homolog, UniProt O14777), 1 copy
SPC24 (Kinetochore protein Spc24, UniProt Q8NBT2), 1 copy
NUF2 (Kinetochore protein Nuf2, UniProt Q9BZD4), 1 copy
SPC25 (Kinetochore protein Spc25, UniProt Q9HBM1), 1 copy

Reactome: R-HSA-375444
PDB structures: 2ve7
Evidence: physical interaction evidence used in manual assertion (ECO:0000353); intact:EBI-999950
References: PMID 15661517, PMID 15509863, PMID 12925767, PMID 23418356